Relations of Homo sapiens GFPT2 in HumanCyc, through Pathway Commons
These relations were computed from reaction records, so a cited paper may support only one of the underlying steps.

GFPT2 catalyses a step that follows the step catalysed by FBP1 [PMID 1460020, 8387495, 9382095, 9678974, 10198162, 21310273]; FBP2 [PMID 1460020, 9382095, 9678974, 10198162, 11842094, 21310273]; GLUL [PMID 1460020, 8551033, 9359847, 10198162, 11842094, 16267323 and 2 more]; GNPDA1 [PMID 1460020, 9438414, 9714720, 10198162, 11842094, 12616532 and 2 more]; GNPDA2 [PMID 1460020, 9438414, 9714720, 10198162, 11842094, 12616532 and 2 more]; MPI [PMID 1460020, 10198162, 11842094]; PFKFB1 [PMID 1460020, 7574501, 8119488, 10198162, 10329961, 11029283 and 8 more]; PFKFB2 [PMID 1460020, 10198162, 11069105, 11842094]; PFKFB3 [PMID 1460020, 10198162, 11842094, 17499765]; PFKFB4 [PMID 1460020, 8830046, 10198162, 11842094]; SLC38A1 [PMID 1460020, 10198162, 10747860, 10891391, 10930503, 11325958 and 3 more]; SLC38A5 [PMID 1460020, 10198162, 10823827, 11842094, 12845534]; SLC3A2 [PMID 1460020, 10198162, 10734121, 10863037, 11546643, 11842094 and 2 more]; SLC7A6 [PMID 1460020, 10198162, 11546643, 11842094, 14770309, 14770310 and 1 more]; TALDO1 [PMID 1460020, 8300619, 10198162, 10869557, 11283793, 11842094 and 1 more]; TIGAR [PMID 1460020, 7574501, 8119488, 10198162, 10329961, 11029283 and 6 more]; TKT [PMID 1460020, 8419340, 9357955, 10198162, 11842094, 21310273]; TKTL1; TKTL2 [PMID 1460020, 10198162, 11842094].
GFPT2 catalyses a step that precedes the step catalysed by ABAT; EARS2; EPRS1 [PMID 1460020, 8188258, 10198162, 21310273]; FPGS [PMID 1409616, 1460020, 8662720, 10198162, 10777604, 11842094 and 1 more]; GAD1 [PMID 1460020, 1924293, 8088791, 10198162, 10673368, 11842094 and 4 more]; GAD2 [PMID 1460020, 1924293, 8088791, 10198162, 10673368, 11842094 and 4 more]; GCLC [PMID 1460020, 7826375, 9675072, 10198162, 10515893, 10733484 and 4 more]; GCLM [PMID 1460020, 7826375, 9675072, 10198162, 10515893, 10733484 and 4 more]; GLUL [PMID 1460020, 8551033, 9359847, 10198162, 11842094, 16267323 and 3 more]; GNPDA1 [PMID 1460020, 9438414, 9714720, 10198162, 11842094, 12616532 and 2 more]; GNPDA2 [PMID 1460020, 9438414, 9714720, 10198162, 11842094, 12616532 and 2 more]; GOT1 [PMID 1460020, 2225456, 3346220, 6930651, 7113743, 7460273 and 4 more]; GOT1L1; GPT [PMID 1460020, 1931970, 9119391, 10198162, 11842094, 11863375 and 1 more]; GPT2 [PMID 1460020, 10198162, 11842094, 11863375]; NAGS [PMID 7126172]; PSAT1 [PMID 1460020, 10198162, 11842094, 12633500, 21310273]; RIMKLA [PMID 1460020, 10198162, 20657015, 21310273, 21454531, 21644997]; SLC17A6 [PMID 1460020, 8632143, 10198162, 11432869, 11698620, 11842094 and 4 more]; SLC17A7 [PMID 1460020, 8632143, 10198162, 11001057, 11432869, 11698620 and 6 more]; SLC17A8 [PMID 1460020, 8632143, 10198162, 11432869, 11698620, 11842094 and 5 more]; SLC3A2 [PMID 1460020, 7358676, 10198162, 11417227, 11842094, 14770310 and 2 more]; SLC7A11 [PMID 1460020, 7358676, 10198162, 11417227, 11842094, 14770310 and 2 more].